A biochemical reaction

[Equation]
Delphinidin 3-O-glucoside + Caffeoyl-CoA <=> Delphinidin 3-O-(6-caffeoyl-beta-D-glucoside) + CoA

[Compounds]
  CoA (C00010, C21H36N7O16P3S)
  Caffeoyl-CoA (C00323, C30H42N7O19P3S)
  Delphinidin 3-O-glucoside (C12138, C21H21O12)
  Delphinidin 3-O-(6-caffeoyl-beta-D-glucoside) (C16367, C30H27O15)

[Substrate-product pairs]
  CoA / Caffeoyl-CoA (RC00004)
  Delphinidin 3-O-glucoside / Delphinidin 3-O-(6-caffeoyl-beta-D-glucoside) (RC00041)

[Pathways]
  Anthocyanin biosynthesis (map00942)

Name of this reaction: caffeoyl-CoA:delphinidin-3-O-glucoside 6''-O-acyltransferase
KEGG reaction R07926

[Enzymes]
  anthocyanidin 3-O-glucoside 6''-O-acyltransferase (EC 2.3.1.215)

[Orthologs]
  anthocyanidin 3-O-glucoside 6''-O-acyltransferase (K21383)
